# Physcion 8-glucoside
KEGG compound C10384
Also called: Physcion 8-O-beta-D-monoglucoside

[Properties]
- Formula: C22H22O10
- Exact mass: 446.1213
- Mol weight: 446.40

[Classification]
- Lipids > PK  Polyketides > PK13 Aromatic polyketides > PK1304 Anthracenes and phenanthrenes
- Phytochemical compounds > Polyketides > Anthraquinones > Anthraquinone type
- Glycosides > O-glycosides > Anthraquinone glycosides

[Cross-references]
- CAS: 26296-54-8
- PubChem: 12570
- ChEBI: 191518 8185
- LIPIDMAPS: LMPK13040013
- KNApSAcK: C00002850
- NIKKAJI: J625.774G
